A biochemical reaction

Equation:
11-Hydroxysugiol + [Reduced NADPH---hemoprotein reductase] + Oxygen <=> 11,20-Dihydroxysugiol + [Oxidized NADPH---hemoprotein reductase] + H2O

Compounds:
  H2O (C00001, H2O)
  Oxygen (C00007, O2)
  [Reduced NADPH---hemoprotein reductase] (C03024)
  [Oxidized NADPH---hemoprotein reductase] (C03161)
  11-Hydroxysugiol (C21823, C20H28O3)
  11,20-Dihydroxysugiol (C21824, C20H28O4)

Substrate-product pairs:
  11-Hydroxysugiol / 11,20-Dihydroxysugiol (RC00257)

Pathways:
  Diterpenoid biosynthesis (map00904)
  Biosynthesis of secondary metabolites (map01110)

Name of this reaction: 11-hydroxysugiol,[reduced NADPH---hemoprotein reductase]:oxygen oxidoreductase (11,20-dihydroxysugiol forming)
KEGG reaction R11979

Enzymes:
  11-hydroxysugiol 20-monooxygenase (EC 1.14.14.67)

Orthologs:
  11-hydroxysugiol 20-monooxygenase (CYP76AK1, K22637)

Cross-references:
  RHEA: 55467
